# polyketide synthase 5
KEGG ortholog K12433
Symbol: pks5

## Genes in model organisms
* Mycobacterium tuberculosis H37Rv: pks5
